Organism: Teredinibacter turnerae (strain ATCC 39867 / T7901)

Sub-pathway: glycine from L-serine
Step 1 of 1: Serine hydroxymethyltransferase, gene glyA (TERTU_3707), UniProt C5BS91, EC 2.1.2.1
  (6R)-5,10-methylene-5,6,7,8-tetrahydrofolate + glycine + H2O = (6S)-5,6,7,8-tetrahydrofolate + L-serine [RHEA:15481]
  Cofactors: pyridoxal 5'-phosphate
  Location: Cytoplasm
  Function: Catalyzes the reversible interconversion of serine and glycine with tetrahydrofolate (THF) serving as the one-carbon carrier. This reaction serves as the major source of one-carbon groups required for the biosynthesis of purines, thymidylate, methionine, and other important biomolecules. Also exhibits THF-independent aldolase activity toward beta-hydroxyamino acids, producing glycine and aldehydes, via a retro-aldol mechanism.
  Evidence for the pathway: by sequence model

Pathway: glycine biosynthesis (amino-acid biosynthesis) in Teredinibacter turnerae (strain ATCC 39867 / T7901).
